Left side:
- 3beta-hydroxy-5alpha-pregnane-20-one [3β-hydroxy-5α-pregnan-20-one]: CHEBI:11909; formula C21H34O2, charge 0; SMILES CC(=O)[C@H]1CC[C@H]2[C@@H]3CC[C@H]4C[C@@H](O)CC[C@]4(C)[C@H]3CC[C@]12C
- NAD(+) [NAD(1−)]: CHEBI:57540; formula C21H26N7O14P2, charge -1; SMILES NC(=O)c1ccc[n+]([C@@H]2O[C@H](COP(=O)([O-])OP(=O)([O-])OC[C@H]3O[C@@H](n4cnc5c(N)ncnc54)[C@H](O)[C@@H]3O)[C@@H](O)[C@H]2O)c1
Right side:
- 5alpha-pregnane-3,20-dione [5α-pregnane-3,20-dione]: CHEBI:28952; formula C21H32O2, charge 0; SMILES CC(=O)[C@H]1CC[C@H]2[C@@H]3CC[C@H]4CC(=O)CC[C@]4(C)[C@H]3CC[C@]12C
- NADH [NADH(2−)]: CHEBI:57945; formula C21H27N7O14P2, charge -2; SMILES NC(=O)C1=CN([C@@H]2O[C@H](COP(=O)([O-])OP(=O)([O-])OC[C@H]3O[C@@H](n4cnc5c(N)ncnc54)[C@H](O)[C@@H]3O)[C@@H](O)[C@H]2O)C=CC1
- H(+) [hydron]: CHEBI:15378; formula H, charge 1; SMILES [H+]
Reaction SMILES (left to right): [H][C@@]12CC[C@]3([H])[C@]([H])(CC[C@@]4(C)[C@@]3([H])CC[C@]4([H])C(C)=O)[C@@]1(C)CC[C@H](O)C2.NC(=O)C1=CC=C[N+]([C@@H]2O[C@H](COP(=O)([O-])OP(=O)([O-])OC[C@H]3O[C@@H](N4C=NC5=C4N=CN=C5N)[C@H](O)[C@@H]3O)[C@@H](O)[C@H]2O)=C1>>[H][C@@]12CC[C@]3([H])[C@]([H])(CC[C@]4(C)[C@@H](C(C)=O)CC[C@@]34[H])[C@@]1(C)CCC(=O)C2.NC(=O)C1=CN([C@@H]2O[C@H](COP(=O)([O-])OP(=O)([O-])OC[C@H]3O[C@@H](N4C=NC5=C4N=CN=C5N)[C@H](O)[C@@H]3O)[C@@H](O)[C@H]2O)C=CC1.[H+]
Status: approved, chemically balanced.

Enzymes curated in Swiss-Prot (4 proteins, 4 organisms):
- Homo sapiens (Human): DHRS9, Dehydrogenase/reductase SDR family member 9 (Q9BPW9; experimental; PMID:11294878)
- Bos taurus (Bovine): DHRS9, Dehydrogenase/reductase SDR family member 9 (Q8HYR6; by similarity)
- Mus musculus (Mouse): Dhrs9, Dehydrogenase/reductase SDR family member 9 (Q58NB6; by similarity)
- Rattus norvegicus (Rat): Dhrs9, Dehydrogenase/reductase SDR family member 9 (Q8VD48; by similarity)

Literature: PMID:11294878

These participants make up RHEA:41988: 3beta-hydroxy-5alpha-pregnane-20-one + NAD(+) = 5alpha-pregnane-3,20-dione + NADH + H(+)
